Curated chemical-gene interactions, Comparative Toxicogenomics Database
Organism: Bos taurus

Effects on cell and tissue processes:
- [the compound co-treated with PTI protein] results in decreased cell death, in Intestines (PMID 18263716)

Compound: Orlistat (MeSH D000077403)
